Organism: Homo sapiens

Regulation collected from pathway and interaction resources:
HNF4A (Hepatocyte nuclear factor 4-alpha) acts on [this gene product] [SPIKE; PMID 9765594]
PRKAA1 (5'-AMP-activated protein kinase catalytic subunit alpha-1) activates [this gene product] [PhosphoSite, SIGNOR; PMID 30375985]
PRKAA1+PRKAA2+PRKAB1+PRKAB2+PRKAG1+PRKAG2+PRKAG3 complex activates [this gene product] [SIGNOR; PMID 30375985]
PRKCE (Protein kinase C epsilon type) activates [this gene product] [PhosphoSite, SIGNOR; PMID 28056995]
Signalling regulators without a cited paper, each activates [this gene product]: CYP2E1 [KEGG]
HNF4A (Hepatocyte nuclear factor 4-alpha) represses transcription of [this gene product] [ExTRI, GEREDB, HOCOMOCO, PAZAR, ReMap, DoRothEA confidence B; PMID 11811951, 9765594]
MYC (Myc proto-oncogene protein) induces transcription of [this gene product] [HTRI, HTRIdb, DoRothEA confidence D; PMID 12695333]
PPARA (Peroxisome proliferator-activated receptor alpha) represses transcription of [this gene product] [ExTRI, NTNU.Curated; PMID 11505017]
hsa-miR-34a targets the mRNA of [this gene product] [ncRDeathDB; PMID 23323620]
hsa-miR-34a* targets the mRNA of [this gene product] [ncRDeathDB; PMID 23323620]
Phosphorylation at Thr202 by PRKCE [PhosphoSite, SIGNOR; PMID 28056995]
Phosphorylation at Ser296 by PRKCE [PhosphoSite, SIGNOR; PMID 28056995]
Phosphorylation at Thr356 by PRKAA1 [PhosphoSite, SIGNOR; PMID 30375985]; PRKAG2 [SIGNOR; PMID 30375985]; PRKAG1 [SIGNOR; PMID 30375985]; PRKAG3 [SIGNOR; PMID 30375985]; PRKAB1 [SIGNOR; PMID 30375985]; PRKAB2 [SIGNOR; PMID 30375985]; PRKAA2 [SIGNOR; PMID 30375985]
Phosphorylation at Thr429 by PRKCE [PhosphoSite, SIGNOR; PMID 28056995]
Binding partners, no direction known: [this gene product] [DIP, HINT, HPRD; PMID 20062057, 10631996, 11306026, 12795606, 15983043, 17327228, 18613661, 22021038, 22988236, 24444054, 28219011, 37839702, 9195888]; CRMP1 [HPRD, SPIKE; PMID 16169070]; EIF6 [HPRD, SPIKE; PMID 16169070]; ERG28 [HPRD, SPIKE; PMID 16169070]; HSPD1 [HPRD, SPIKE; PMID 12387818, 16189514]; IGSF21 [HPRD, SPIKE; PMID 16169070, 17145710]; SLC35F6 [HPRD, SPIKE; PMID 16169070]; UNC119 [HPRD, SPIKE; PMID 16169070]

Intercellular roles and location: intracellular, receptor

Target: ALDH2
Identifier: P05091
Protein name: Aldehyde dehydrogenase, mitochondrial